Compound: 2-Hydroxy-8-methylchromene-2-carboxylate
KEGG compound C14085

## Properties
- Formula: C11H10O4
- Exact mass: 206.0579
- Mol weight: 206.19

## Reactions
- 1,2-Dihydroxy-8-methylnaphthalene + Oxygen <=> 2-Hydroxy-8-methylchromene-2-carboxylate (R06911, EC 1.13.-.-)
- 2-Hydroxy-8-methylchromene-2-carboxylate <=> 2-Hydroxy-3-methylbenzalpyruvate (R06912, EC 5.3.99.-)

## Pathways
- Naphthalene degradation (map00626)
- Microbial metabolism in diverse environments (map01120)
- Degradation of aromatic compounds (map01220)

## Cross-references
- CAS: 156605-21-9
- PubChem: 854321
- ChEBI: 34285
- NIKKAJI: J2.787.853I
